guanosine-3',5'-bis(diphosphate) 3'-diphosphatase
EC 3.1.7.2
Class: Hydrolases > Acting on ester bonds > Diphosphoric-monoester hydrolases
Systematic name: guanosine-3',5'-bis(diphosphate) 3'-diphosphohydrolase
Also called: guanosine-3',5'-bis(diphosphate) 3'-pyrophosphatase; PpGpp-3'-pyrophosphohydrolase; PpGpp phosphohydrolase

Reaction
- guanosine 3',5'-bis(diphosphate) + H2O = GDP + diphosphate

Reactions in KEGG
- Guanosine 3',5'-bis(diphosphate) + H2O <=> GDP + Diphosphate (R00336)

Substrates
- guanosine 3',5'-bis(diphosphate); H2O

Products
- GDP; diphosphate

Pathways
- Purine metabolism (map00230)
- Metabolic pathways (map01100)

Orthologs
- GTP diphosphokinase / guanosine-3',5'-bis(diphosphate) 3'-diphosphatase (spoT, K01139): human HDDC3; E. coli spoT
- guanosine-3',5'-bis(diphosphate) 3'-pyrophosphohydrolase (HDDC3, K21138): human HDDC3

History
- EC 3.1.7.2 created 1980

References
- Heinemeyer EA and Richter D. Characterization of the guanosine 5'-triphosphate 3'-diphosphate and guanosine 5'-diphosphate 3'-diphosphate degradation reaction catalyzed by a specific pyrophosphorylase from Escherichia coli. Biochemistry 17:5368-72 (1978) PMID:365225
- Richter D et al. The guanosine 3',5'-bis(diphosphate) (ppGpp) cycle. Comparison of synthesis and degradation of guanosine 3',5'-bis(diphosphate) in various bacterial systems. Eur J Biochem 99:57-64 (1979) PMID:114395
